A compound

Properties
- Formula: C3H7NO2S
- Exact mass: 121.0198
- Mol weight: 121.16

Reactions
- this compound + H2O <=> Hydrogen sulfide + Pyruvate + Ammonia (R00782, EC 4.4.1.1, 4.4.1.13)
- L-Serine + Hydrogen sulfide <=> this compound + H2O (R00891, EC 4.2.1.22)
- 2 this compound + NAD+ <=> L-Cystine + H+ + NADH (R00892, EC 1.8.1.6)
- this compound + Oxygen <=> 3-Sulfino-L-alanine (R00893, EC 1.13.11.20)
- ATP + L-Glutamate + this compound <=> ADP + Orthophosphate + gamma-L-Glutamyl-L-cysteine (R00894, EC 6.3.2.2)
- this compound + 2-Oxoglutarate <=> Mercaptopyruvate + L-Glutamate (R00895, EC 2.6.1.1, 2.6.1.3)
- this compound + 2-Oxoglutarate <=> Mercaptopyruvate + Glutamate (R00896, EC 2.6.1.1)
- O-Acetyl-L-serine + Hydrogen sulfide <=> this compound + Acetate (R00897, EC 2.5.1.47, 2.5.1.65)
- Cys-Gly + H2O <=> this compound + Glycine (R00899, EC 3.4.11.1, 3.4.11.2)
- this compound + Glutathione + NADP+ <=> S-Glutathionyl-L-cysteine + NADPH (R00900, EC 1.8.1.10, 1.8.1.9)
- this compound + Sulfite <=> Hydrogen sulfide + L-Cysteate (R00901, EC 4.4.1.10)
- this compound <=> D-Cysteine (R00903, EC 5.1.1.10)
- L-Cystathionine + H2O <=> this compound + Ammonia + 2-Oxobutanoate (R01001, EC 4.4.1.1)
- L-Cystine + 2 Glutathione <=> Glutathione disulfide + 2 this compound (R01113, EC 1.8.4.4)
- L-Cystine + Sulfate <=> S-Sulfo-L-cysteine + this compound (R02409, EC 1.8.4.3)
- Cystathionine + Succinate <=> O-Succinyl-L-homoserine + this compound (R02508, EC 2.5.1.48)
- gamma-L-Glutamyl-L-cysteine <=> 5-Oxoproline + this compound (R02743, EC 4.3.2.9)
- O-Acetyl-L-homoserine + this compound <=> L-Cystathionine + Acetate (R03217, EC 2.5.1.48)
- O-Succinyl-L-homoserine + this compound <=> L-Cystathionine + Succinate (R03260, EC 2.5.1.48)
- this compound + Hydrogen cyanide <=> Hydrogen sulfide + 3-Cyano-L-alanine (R03524, EC 4.4.1.9)
- ATP + this compound + tRNA(Cys) <=> AMP + Diphosphate + L-Cysteinyl-tRNA(Cys) (R03650, EC 6.1.1.16)
- this compound + 'Activated' tRNA <=> L-Serine + tRNA containing a thionucleotide (R03923, EC 2.8.1.4)
- ATP + D-4'-Phosphopantothenate + this compound <=> AMP + Diphosphate + (R)-4'-Phosphopantothenoyl-L-cysteine (R04230, EC 6.3.2.51)
- CTP + D-4'-Phosphopantothenate + this compound <=> CMP + Diphosphate + (R)-4'-Phosphopantothenoyl-L-cysteine (R04231, EC 6.3.2.5)
- O-Acetyl-L-serine + Thiosulfate + Thioredoxin + H+ <=> this compound + Sulfite + Thioredoxin disulfide + Acetate (R04859, EC 2.5.1.47, 2.5.1.49)
- L-2-Aminoadipate + L-Valine + this compound + 3 ATP + H2O <=> delta-(L-2-Aminoadipyl)-L-cysteinyl-D-valine + 3 AMP + 3 Diphosphate (R04870, EC 6.3.2.26)
- O-Phospho-L-serine + Hydrogen sulfide <=> this compound + Orthophosphate (R07274, EC 2.5.1.47, 2.5.1.65)
- Prenyl-L-cysteine + Oxygen + H2O <=> Prenal + this compound + Hydrogen peroxide (R07360, EC 1.8.3.5)
- [Enzyme]-cysteine + this compound <=> [Enzyme]-S-sulfanylcysteine + L-Alanine (R07460, EC 2.8.1.7)
- Indole-3-acetaldehyde oxime + this compound + NADPH + Oxygen + H+ <=> S-(Indolylmethylthiohydroximoyl)-L-cysteine + NADP+ + 2 H2O (R08168, EC 1.14.14.45)
- Indole-3-acetaldoxime N-oxide + this compound <=> S-(Indolylmethylthiohydroximoyl)-L-cysteine + H2O (R08608)
- L-Cystathionine <=> this compound + 2-Aminobut-2-enoate (R08632, EC 4.4.1.1)
- (Z)-Phenylacetaldehyde oxime + this compound + NADPH + Oxygen + H+ <=> S-(Phenylacetothiohydroximoyl)-L-cysteine + NADP+ + 2 H2O (R08653, EC 1.14.-.-)
- (Z)-4-Hydroxyphenylacetaldehyde oxime + Oxygen + NADPH + this compound + H+ <=> S-(Hydroxyphenylacetothiohydroximoyl)-L-cysteine + NADP+ + 2 H2O (R08659, EC 1.14.-.-)
- 4-Methylthiobutanaldoxime + this compound + [Reduced NADPH---hemoprotein reductase] + Oxygen <=> S-(4-Methylthiobutylthiohydroximoyl)-L-cysteine + [Oxidized NADPH---hemoprotein reductase] + 2 H2O (R08666, EC 1.14.14.43)
- Aldoxime + NADPH + Oxygen + this compound + H+ <=> S-Alkyl-thiohydroximate + NADP+ + 2 H2O (R08685, EC 1.14.-.-)
- Dopaquinone + this compound <=> Cysteinyldopa (R08848)
- Farnesylcysteine + Oxygen + H2O <=> 2-trans,6-trans-Farnesal + this compound + Hydrogen peroxide (R09562, EC 1.8.3.5, 1.8.3.6)
- 1-O-(2-Amino-2-deoxy-alpha-D-glucopyranosyl)-1D-myo-inositol + this compound + ATP <=> 1-O-[2-(L-Cysteinamido)-2-deoxy-alpha-D-glucopyranosyl]-1D-myo-inositol + AMP + Diphosphate (R09591, EC 6.3.1.13)
- S-Sulfo-L-cysteine + Glutaredoxin <=> this compound + Sulfite + Glutaredoxin disulfide (R10409)
- (E)-Phenylacetaldoxime + this compound + NADPH + Oxygen + H+ <=> S-(Phenylacetothiohydroximoyl)-L-cysteine + NADP+ + 2 H2O (R10670, EC 1.14.14.45, 1.14.-.-)
- (E)-4-Hydroxyphenylacetaldehyde oxime + this compound + NADPH + Oxygen + H+ <=> S-(Hydroxyphenylacetothiohydroximoyl)-L-cysteine + NADP+ + 2 H2O (R10672, EC 1.14.14.45)
- (5R)-Carbapen-2-em-3-carboxylate + this compound <=> C20817 + CO2 (R10736)
- Hercynine + this compound + Oxygen <=> S-(Hercyn-2-yl)-L-cysteine S-oxide + H2O (R11014, EC 1.21.3.10)
- L-Histidine + this compound + Oxygen <=> S-(L-Histidin-5-yl)-L-cysteine S-oxide + H2O (R11015, EC 1.14.99.52)
- [Sulfur-carrier protein]-Gly-Gly-L-Cys + H2O <=> this compound + Sulfur-carrier protein (R11524, EC 3.13.1.6)
- this compound + [Protein]-L-cysteine <=> L-Alanine + [Protein]-S-sulfanyl-L-cysteine (R11528, EC 2.8.1.7)
- Molybdoenzyme molybdenum cofactor + this compound + Reduced acceptor + H+ <=> Thio-molybdenum cofactor + L-Alanine + H2O + Acceptor (R11583, EC 2.8.1.9)
- ATP + this compound <=> Diphosphate + (L-Cysteinyl)adenylate (R12765, EC 6.2.1.69)
- ATP + this compound + Peptidyl-carrier protein <=> AMP + Diphosphate + L-Cysteinyl-protein (R12767, EC 6.2.1.69)
- O-Phospho-L-homoserine + this compound <=> L-Cystathionine + Orthophosphate (R13363, EC 2.5.1.160)
- this compound + 2 Oxygen <=> 2-Oxoethane-1-sulfonamide + CO2 + H2O (R13404, EC 1.13.11.95)
- this compound + Oxygen <=> (Z)-(2-Aminovinyl)sulfanolate + CO2 + H2O (R13405, EC 1.13.11.95)

Pathways
- Glycine, serine and threonine metabolism (map00260)
- Cysteine and methionine metabolism (map00270)
- Penicillin and cephalosporin biosynthesis (map00311)
- Histidine metabolism (map00340)
- Taurine and hypotaurine metabolism (map00430)
- Cyanoamino acid metabolism (map00460)
- D-Amino acid metabolism (map00470)
- Glutathione metabolism (map00480)
- One carbon pool by folate (map00670)
- Thiamine metabolism (map00730)
- Pantothenate and CoA biosynthesis (map00770)
- Sulfur metabolism (map00920)
- Aminoacyl-tRNA biosynthesis (map00970)
- Biosynthesis of plant secondary metabolites (map01060)
- Metabolic pathways (map01100)
- Biosynthesis of secondary metabolites (map01110)
- Microbial metabolism in diverse environments (map01120)
- Carbon metabolism (map01200)
- Biosynthesis of amino acids (map01230)
- Biosynthesis of cofactors (map01240)
- Sulfur cycle (map01320)
- Sulfur relay system (map04122)
- Ferroptosis (map04216)
- Protein digestion and absorption (map04974)
- Central carbon metabolism in cancer (map05230)

Modules
- Cysteine biosynthesis, serine => cysteine (M00021)
- Cysteine biosynthesis, homocysteine + serine => cysteine (M00338)
- Cysteine biosynthesis, methionine => cysteine (M00609)
- Penicillin biosynthesis, aminoadipate + cycteine + valine => penicillin (M00672)
- Cephamycin C biosynthesis, aminoadipate + cycteine + valine => cephamycin C (M00673)
- Ergothioneine biosynthesis, bacteria, histidine => ergothioneine (M01062)

Networks
- Glutathione biosynthesis (nt06026)
- Methionine metabolism (nt06030)
- Ferroptosis (nt06525)

Classification
- Compounds with biological roles > Peptides > Amino acids > Common amino acids

Name of this compound: L-Cysteine
KEGG compound C00097
Also called: L-2-Amino-3-mercaptopropionic acid

Comment
- Same as: D00026

Cross-references
- CAS: 52-90-4
- PubChem: 3397
- ChEBI: 17561
- KNApSAcK: C00001351
- PDB-CCD: CYS[PDBj]
- J-GLOBAL: J9.167G
